The two-step ethylene biosynthesis pathway in plants
Q&A: How do plants respond to ethylene and what is its importance?. Caren Chang. BMC Biol. 2016;14:7. PMC4730734, F1

The two-step ethylene biosynthesis pathway in plants. In the first committed step, which is generally the rate-limiting step, ACC is synthesized from SAM by the enzyme ACS. SAM is produced from methionine in the “Yang cycle” of methionine cycling (named after Shang Fa Yang and colleagues, who elucidated the ethylene biosynthesis pathway in the 1970s). In the second step, ACC is converted to ethylene by the enzyme ACO
